Tcra-V2 (MGI:MGI:98563)
GO-CAM causal activity model. Organism: Mus musculus.

Other statements:
- Tcra-V2 (located in external side of plasma membrane) [PMID 8612131]